Diclofenac
Macaca fascicularis, Comparative Toxicogenomics Database, MeSH D004008

Interactions in context:
- CYP2C19 protein results in increased hydrolysis of Diclofenac (PMID 21347438)
- CYP2C93 protein results in increased hydrolysis of Diclofenac (PMID 21347438)
